Testosterone propionate (JP18/USP)
KEGG drug D00959
Also called: Testex (TN)

Properties:
Formula: C22H32O3
Exact mass: 344.2351
Mol weight: 344.49

Efficacy:
Replenisher (androgen), Androgen receptor agonist

Targets:
NR3C4 (AR)

Pathways of the targets:
Oocyte meiosis (hsa04114)

Class:
Hormonal agent
DG01590  Androgen receptor agonist
DG02006  Testosterone

Classification:
Anatomical Therapeutic Chemical (ATC) classification > G GENITO URINARY SYSTEM AND SEX HORMONES > G03 SEX HORMONES AND MODULATORS OF THE GENITAL SYSTEM > G03B ANDROGENS > G03BA 3-oxoandrosten (4) derivatives > G03BA03 Testosterone
Risk category of Japanese OTC drugs > First-class OTC drugs > Inorganic and organic chemicals > Testosterone propionate
Drug groups > Hormonal agent > DG01590  Androgen receptor agonist > DG00460  Testosterone
Drug groups > Hormonal agent > DG02006  Testosterone > DG00460  Testosterone
Target-based classification of drugs > Nuclear receptors > Estrogen like receptors > 3-Ketosteroid receptor > NR3C4 (AR)
Drugs listed in the Japanese Pharmacopoeia > Chemicals

Comment:
Same as: C08158
ATC code: G03BA03
Chemical structure group: DG00460
Product (DG00460): D00075<US> D00957<US> D00958<JP/US> D06087<US>

Cross-references:
CAS: 57-85-2
PubChem: 7848022
ChEBI: 9466
LigandBox: D00959
NIKKAJI: J4.584E
